MNXR207192: reaction in the MetaNetX namespace

Reaction: L-citrulline [side 1] + Na(+) [side 2] + L-methionine [side 2] = L-citrulline [side 2] + Na(+) [side 1] + L-methionine [side 1]
Mass and charge balanced. Transport between compartments.
Compounds:
- L-citrulline (MNXM1582139; vmhM:citr_L), C6H13N3O3, charge 0, SMILES NC(=O)NCCC[C@H]([NH3+])C(=O)[O-]
- Na(+) (MNXM27; chebi:29101), Na, charge 1, SMILES [Na+]
- L-methionine (MNXM738804; chebi:57844), C5H11NO2S, charge 0, SMILES CSCC[C@H]([NH3+])C(=O)[O-]

The same reaction in each source database:
- VMH r1936: Sodium [extracellular] + L-citrulline [cytosol] + L-methionine [extracellular] => Sodium [cytosol] + L-methionine [cytosol] + L-citrulline [extracellular]
